Caption: (A,B) Top three significant networks; (C) Significant canonical pathways; (D) Transcriptional patterns related to the oxidative phosphorylation pathway (E) A heat map of the genes related to oxidative phosphorylation in the epididymal white adipose tissue (eWAT) of Taeeumjowuitang (TJ)-treated mice versus high-fat diet (HFD)-fed mice. The significant networks and pathways were identified by upregulated differentially expressed genes (DEGs) in the eWAT of TJ versus HFD, using Ingenuity Pathway Analysis (IPA). A red-green color scale depicts normalized expression levels (based on Z-scores) in FPKM values. The lines between genes represent known interactions (solid lines represent direct interactions; dashed lines represent indirect interactions). White objects denote measured genes with no significant change, red shading denotes upregulation, and green shading downregulation in expression relative to the HFD. The darker the color, either red or green, the higher the fold change.
Paper: Metabolic Effect of an Oriental Herbal Medicine on Obesity and Its Comorbidities with Transcriptional Responses in Diet-Induced Obese Mice. Ji-Young Choi, et al. Int J Mol Sci. 2017 Apr;18(4):747. PMC5412332, F7
Pathway figure: Metabolic Effect of an Oriental Herbal Medicine on Obesity and Its Comorbidities with Transcriptional Responses in Diet-Induced Obese Mice
